Biosynthesis of unsaturated fatty acids in Acinetobacter baumannii ATCC 19606 = CIP 70.34 = JCM 6841
Subsystem of Curated model of A. baumannii ATCC 19606 (BioModels MODEL2406250008), a genome-scale metabolic model of Acinetobacter baumannii ATCC 19606 = CIP 70.34 = JCM 6841. It holds 2 reactions and 3 genes.

- Oxygen + 2 H+ + Stearoyl-CoA + 2 Ferrocytochrome b5 <-> 2 H2O + Oleoyl-CoA + 2 Ferricytochrome b5 in the cytoplasm. steroyl-CoA,hydrogen-donor:oxygen oxidoreductase (EC 1.14.19.1), encoded by PROKKA_01734 and PROKKA_02431.
- Malonyl-[acyl-carrier protein] + Hexadecanoyl-[acp] -> CO2 + Acyl-carrier protein + 3-Oxostearoyl-[acp] in the cytoplasm. Hexadecanoyl-[acp] + Malonyl-[acyl-carrier protein] REVERSIBLE_RXN_SIGN 3-Oxostearoyl-[acp] + Acyl-carrier protein + CO2 Hexadecanoyl-[acp] + Malonyl-[acyl-carrier protein] (EC 2.3.1.41, 2.3.1.179, 2.3.1.199, 2.3.1.-), encoded by PROKKA_01021.

Genes: PROKKA_01734, PROKKA_02431, PROKKA_01021